Substance interaction with the lung resident cell membrane components leads to Increase, Reactive oxygen species
Key event relationship 2662, AOP-Wiki
Upstream event: Substance interaction with the lung resident cell membrane components
Downstream event: Increase, Reactive oxygen species

Part of:
- Interaction with lung resident cell membrane components leads to lung cancer (AOP 451)